Organism: Pseudomonas aeruginosa PAO1
Location: Cytoplasm
General function: Involved in oxidoreductase activity, acting on the aldehyde or oxo group of donors, NAD or NADP as acceptor
Specific function: D-glyceraldehyde 3-phosphate + phosphate + NAD(+) = 3-phospho-D-glyceroyl phosphate + NADH

Reactions
D-Glyceraldehyde 3-phosphate + NAD + Phosphate => Glyceric acid 1,3-biphosphate + NADH + Hydrogen ion

Pathways
Carbon fixation in photosynthetic organisms (pae00710); Glycolysis / Gluconeogenesis (pae00010); Metabolic pathways (pae01100); Microbial metabolism in diverse environments (pae01120)

Metabolites
3-phospho-D-glyceroyl phosphate; 4-Phospho-D-erythronate; D-Erythrose 4-phosphate; D-Glyceraldehyde 3-phosphate; Glyceric acid 1,3-biphosphate; Hydrogen ion; Inorganic phosphate; NAD; NADH; Phosphate; Water

Gene Ontology
Function: binding; catalytic activity; glyceraldehyde-3-phosphate dehydrogenase activity; NAD or NADH binding; nucleotide binding; oxidoreductase activity; oxidoreductase activity, acting on the aldehyde or oxo group of donors; oxidoreductase activity, acting on the aldehyde or oxo group of donors, NAD or NADP as acceptor
Process: alcohol metabolic process; glucose metabolic process; hexose metabolic process; metabolic process; monosaccharide metabolic process; oxidation reduction; small molecule metabolic process

Protein: Glyceraldehyde-3-phosphate dehydrogenase A (gapA, PA3195); also called GAPDH-A